MNXR166813: reaction in the MetaNetX namespace

Reaction: a 1-acyl-sn-glycero-3-phosphoethanolamine + H2O = a fatty acid + sn-glycero-3-phosphoethanolamine
Not balanced or not checked.
Compounds:
- a 1-acyl-sn-glycero-3-phosphoethanolamine (MNXM1107784; chebi:64381), C6H13NO7P*, charge 0, SMILES [*]C(=O)OC[C@@H](O)COP(=O)([O-])OCC[NH3+]
- H2O (WATER; mnx:WATER), H2O, charge 0, SMILES [H]O[H]
- a fatty acid (MNXM1371144; chebi:28868), CO2*, charge -1, SMILES [*]C(=O)[O-]
- sn-glycero-3-phosphoethanolamine (MNXM734941; chebi:143890), C5H14NO6P, charge 0, SMILES [NH3+]CCOP(=O)([O-])OC[C@H](O)CO

The same reaction in each source database:
- Rhea 32967: a 1-acyl-sn-glycero-3-phosphoethanolamine + H2O = sn-glycero-3-phosphoethanolamine + a fatty acid + H(+)
